Reaction: Photon (659 to 684 nm, red) (MNXM145690) [side 1] = Photon (659 to 684 nm, red) (MNXM145690) [side 2]
Mass and charge balanced. Transport between compartments.
Compounds:
- Photon (659 to 684 nm, red) (MNXM145690; biggM:photon673)

The same reaction in each source database:
- BiGG: Photon (659 to 684 nm, red) [model boundary] = Photon (659 to 684 nm, red) [u]

Names: DM photon673

Source identifiers: BiGG DM_photon673_u
MetaNetX MNXR142785
